Organism: Homo sapiens
Source: DisGeNet, disease

Members (2):
1. FAS, OXT

Category: Taste Disorder, Posterior Tongue